Psilocybin <=> Psilocin
KEGG reaction R12142

## Equation
Psilocybin <=> Psilocin

## Compounds
Psilocybin (C07576, C12H17N2O4P)
Psilocin (C08312, C12H16N2O)

## Substrate-product pairs
Psilocybin / Psilocin (RC00151)

## Pathways
Indole alkaloid biosynthesis (map00901)
Metabolic pathways (map01100)

## Modules
Psilocybin biosynthesis, tryptophan => psilocybin (M00962)

## Comment
unclear reaction

## Cross-references
RHEA: 73914

## References
Fricke J et al. Enzymatic Synthesis of Psilocybin. Angew Chem Int Ed Engl 56:12352-12355 (2017) PMID:28763571
